MNXR168053: reaction in the MetaNetX namespace

Reaction: CMP + H(+) + N-acetyl-alpha-neuraminosyl-(2->3)-beta-D-galactosyl-(1<->1')-ceramide = CMP-N-acetyl-beta-neuraminate + a beta-D-Gal-(1<->1')-ceramide
Mass and charge balanced.

The same reaction in each source database:
- Rhea 41780: a beta-D-Gal-(1<->1')-ceramide + CMP-N-acetyl-beta-neuraminate = N-acetyl-alpha-neuraminosyl-(2->3)-beta-D-galactosyl-(1<->1')-ceramide + CMP + H(+)
